Norepinephrine
Simiiformes sp., Comparative Toxicogenomics Database, MeSH D009638

Effects on cell and tissue processes:
- Norepinephrine results in increased vasoconstriction, in Veins (PMID 3656788)
